Curated chemical-gene interactions, Comparative Toxicogenomics Database
Organism: Homo sapiens

The compound results in increased expression of mRNA:
- CCND1, MMP2, MMP9, MYC, VIM (PMID 31364906)
- MT-ATP6, MT-CO3 (PMID 9886577)
- IGFBP1, PRL (PMID 32781018)
- SHBG (PMID 21793624)
- SPHK1 (PMID 29654831)

The compound results in increased expression of protein:
- CCND1, ESR1, IGF1R, MYC (PMID 23685341)
- MMP2, MMP9, VIM (PMID 31364906)
- HIF1A, VEGFA (PMID 15050414)
- SHBG (PMID 21793624)

The compound results in decreased expression of protein:
- ESR2, FOXO1 (PMID 23685341)
- CDH1 (PMID 31364906)

The compound binds to protein:
- ESR1, ESR2 (PMID 15993745)

The compound results in increased phosphorylation of protein:
- AKT1 (PMID 15050414)

The compound results in increased activity of protein:
- ALPG (PMID 15993745)

The compound results in decreased expression of mRNA:
- CDH1 (PMID 31364906)

Interactions in context:
- 2-(4-morpholinyl)-8-phenyl-4H-1-benzopyran-4-one inhibits the reaction [the compound results in increased phosphorylation of AKT1 protein] (PMID 15050414)
- Wortmannin inhibits the reaction [the compound results in increased phosphorylation of AKT1 protein] (PMID 15050414)
- alpha-naphthoflavone inhibits the reaction [the compound results in increased expression of CCND1 mRNA] (PMID 31364906)
- alpha-naphthoflavone inhibits the reaction [the compound results in increased expression of CCND1 protein] (PMID 31364906)
- alpha-naphthoflavone inhibits the reaction [the compound results in decreased expression of CDH1 mRNA] (PMID 31364906)
- alpha-naphthoflavone inhibits the reaction [the compound results in decreased expression of CDH1 protein] (PMID 31364906)
- COMT protein affects the metabolism of the compound (PMID 15377160)
- COMT protein results in increased methylation of the compound (PMID 18192686)
- daidzein inhibits the reaction [COMT protein results in increased methylation of the compound] (PMID 18192686)
- Estradiol inhibits the reaction [COMT protein results in increased methylation of the compound] (PMID 18192686)
- Genistein inhibits the reaction [COMT protein results in increased methylation of the compound] (PMID 18192686)
- CYP1B1 gene polymorphism results in increased chemical synthesis of the compound (PMID 18187806)
- CYP1B1 protein affects the chemical synthesis of the compound (PMID 15142886)
- CYP1B1 protein affects the metabolism of [the compound co-treated with Glutathione] (PMID 14679015)
- [CYP1B1 protein results in increased oxidation of Estradiol] which results in increased chemical synthesis of the compound (PMID 32781018)
- Resveratrol inhibits the reaction [CYP1B1 protein affects the chemical synthesis of the compound] (PMID 15142886)
- the compound inhibits the reaction [16 alpha-iodoestradiol binds to ESR1 protein] (PMID 9048584)
- [the compound results in increased activity of ESR1 protein] promotes the reaction [ESR1 protein binds to TFF1 promoter] (PMID 20540524)
- 2-(4-morpholinyl)-8-phenyl-4H-1-benzopyran-4-one inhibits the reaction [the compound results in increased expression of HIF1A protein] (PMID 15050414)
- Sirolimus inhibits the reaction [the compound results in increased expression of HIF1A protein] (PMID 15050414)
- Wortmannin inhibits the reaction [the compound results in increased expression of HIF1A protein] (PMID 15050414)
- the compound promotes the reaction [[Medroxyprogesterone Acetate co-treated with Cyclic AMP] results in increased expression of IGFBP1 mRNA] (PMID 32781018)
- LEP protein results in increased abundance of the compound (PMID 24631339)
- the compound results in increased phosphorylation of and results in increased activity of MAPK1 protein (PMID 15901486)
- U 0126 inhibits the reaction [the compound results in increased phosphorylation of MAPK1 protein] (PMID 15901486)
- the compound results in increased phosphorylation of and results in increased activity of MAPK3 protein (PMID 15901486)
- U 0126 inhibits the reaction [the compound results in increased phosphorylation of MAPK3 protein] (PMID 15901486)
- alpha-naphthoflavone inhibits the reaction [the compound results in increased expression of MMP2 mRNA] (PMID 31364906)
- alpha-naphthoflavone inhibits the reaction [the compound results in increased expression of MMP2 protein] (PMID 31364906)
- alpha-naphthoflavone inhibits the reaction [the compound results in increased expression of MMP9 mRNA] (PMID 31364906)
- alpha-naphthoflavone inhibits the reaction [the compound results in increased expression of MMP9 protein] (PMID 31364906)
- alpha-naphthoflavone inhibits the reaction [the compound results in increased expression of MYC mRNA] (PMID 31364906)
- alpha-naphthoflavone inhibits the reaction [the compound results in increased expression of MYC protein] (PMID 31364906)
- the compound results in increased activity of [NFKB1 protein binds to RELA protein] (PMID 15901486)
- the compound promotes the reaction [[Medroxyprogesterone Acetate co-treated with Cyclic AMP] results in increased expression of PRL mRNA] (PMID 32781018)
- [2-hydroxyestradiol co-treated with the compound] results in increased expression of PTGS2 mRNA (PMID 18480072)
- Acetylcysteine inhibits the reaction [[2-hydroxyestradiol co-treated with the compound] results in increased expression of PTGS2 mRNA] (PMID 18480072)
- Acetylcysteine inhibits the reaction [Estradiol promotes the reaction [[2-hydroxyestradiol co-treated with the compound] results in increased expression of PTGS2 mRNA]] (PMID 18480072)
- BAY 11-7085 inhibits the reaction [[2-hydroxyestradiol co-treated with the compound] results in increased expression of PTGS2 mRNA] (PMID 18480072)
- BAY 11-7085 inhibits the reaction [Estradiol promotes the reaction [[2-hydroxyestradiol co-treated with the compound] results in increased expression of PTGS2 mRNA]] (PMID 18480072)
- Estradiol promotes the reaction [[2-hydroxyestradiol co-treated with the compound] results in increased expression of PTGS2 mRNA] (PMID 18480072)
- UGT2B15 protein results in increased metabolism of the compound (PMID 7835232)
- 2-(4-morpholinyl)-8-phenyl-4H-1-benzopyran-4-one inhibits the reaction [the compound results in increased expression of VEGFA protein] (PMID 15050414)
- Sirolimus inhibits the reaction [the compound results in increased expression of VEGFA protein] (PMID 15050414)
- Wortmannin inhibits the reaction [the compound results in increased expression of VEGFA protein] (PMID 15050414)
- alpha-naphthoflavone inhibits the reaction [the compound results in increased expression of VIM mRNA] (PMID 31364906)
- alpha-naphthoflavone inhibits the reaction [the compound results in increased expression of VIM protein] (PMID 31364906)

Effects on cell and tissue processes:
- the compound results in increased cell migration, in Breast, Epithelial Cells, Cell Line (PMID 31364906)
- the compound results in increased cell population proliferation, in Breast, Epithelial Cells, Cell Line (PMID 31364906)
- the compound results in increased epithelial to mesenchymal transition, in Breast, Epithelial Cells, Cell Line (PMID 31364906)
- [Fingolimod Hydrochloride affects estrogen biosynthetic process] which results in decreased secretion of the compound, in Prostate, Cell Line, Tumor (PMID 29654831)
- the compound affects negative regulation of intracellular estrogen receptor signaling pathway, in Prostate, Epithelial Cells, Cell Line (PMID 23685341)
- the compound affects positive regulation of cell migration, in Prostate, Epithelial Cells, Cell Line (PMID 23685341)
- the compound affects positive regulation of cell population proliferation, in Prostate, Epithelial Cells, Cell Line (PMID 23685341)
- the compound affects positive regulation of intracellular estrogen receptor signaling pathway, in Prostate, Epithelial Cells, Cell Line (PMID 23685341)

Compound: 4-hydroxyestradiol (MeSH C014036)
